Caption: The antidepressant melatonergic pathway. Duloxetine, fluoxetine, and venlafaxine were all found to increase DA, NE, and 5-HT neurotransmission by inhibiting their reuptake. BP was found to increase only DA and NE neurotransmission, but it was also found to inhibit nAChRs in the pineal gland. nAChR activation has been shown to inhibit MT synthesis, which is diminished in depression and can elicit antidepressant effects when enhanced. The proposed melatonergic role in depression is consistent with the fact that 5-HT is in the biosynthetic pathway of MT and that NE release from superior cervical ganglion neurons stimulates MT synthesis and release
Paper: Molecular basis of atypicality of bupropion inferred from its receptor engagement in nervous system tissues. Eric J. Kim, et al. Psychopharmacology (Berl). 2018;235(9):2643-2650. PMC6132670, Fig. 1
Pathway figure: The antidepressant melatonergic pathway
